hsa-miR-4801
Homo sapiens, miRTarBase

Content: experimentally tested microRNA to target interactions; genes are those of the organism named

Weak evidence from HITS-CLIP, PMID 19536157 (3):
VCPIP1, TLK1, CACNA2D1

Weak evidence from HITS-CLIP, PMID 21572407 (1):
AJAP1

Weak evidence from HITS-CLIP, PMID 23313552 (6):
- EIF5A2 (eukaryotic translation initiation factor 5A2)
- HFE (homeostatic iron regulator)
- KLF10 (KLF transcription factor 10)
- KIAA0513 (KIAA0513)
- SOS1 (SOS Ras/Rac guanine nucleotide exchange factor 1)
- TJP1 (tight junction protein 1)

Weak evidence from HITS-CLIP, PMID 23706177 (2):
RS1 OLR1

Weak evidence from HITS-CLIP, PMID 23824327 (25):
ADCYAP1R1, ANKS6, ATP9A, CISD2, CLSTN3, GATAD2B, IKBKG, MAP3K9, NDUFA5, NMRK1, P2RY1, PAX3, PIP4K2A, PTPN3, SACK1C, SIK1, SLC1A4, SLCO5A1, SPTA1, SREK1, STAT5A, TFCP2, TIMM8A, YY2, ZNF585A

Weak evidence from HITS-CLIP, PMID 24906430 (3):
RAB3C, RNF152, CHEK1

Weak evidence from HITS-CLIP, PMID 27418678 (1):
LANCL3

Weak evidence from PAR-CLIP, HITS-CLIP, PMID 21572407 (3):
PTMA, ARHGAP42, QKI

Weak evidence from PAR-CLIP, PMID 20371350 (8):
TMED10, THYN1, KCNC4, GALNT7, LYN, SRSF2, RABGEF1, PPP2R2A

Weak evidence from PAR-CLIP, PMID 21572407 (10):
MGAT4C, SPTLC2, SFXN5, HSP90AB1, ACBD5, ZIC5, DIDO1, MYZAP, ZNF678, ROBO2

Weak evidence from PAR-CLIP, PMID 22012620 (13):
TP53INP1 MYO10 LDHD SLC28A1 CCDC43 ACBD7 TRPV2 FBXL5 SKIL ZNF333 N4BP1 CPEB2 HCN4

Weak evidence from PAR-CLIP, PMID 22291592 (1):
NEU3

Weak evidence from PAR-CLIP, PMID 23446348 (5):
ANKRD40 ASB6 IKZF4 MFSD6 MYO6

Weak evidence from PAR-CLIP, PMID 23592263 (11):
GAN, MRPL12, NRF1, PPP2R5E, SHOC2, SLC38A2, SRSF1, TPM2, TRAM1, ZBTB40, ZNF432

Weak evidence from PAR-CLIP, PMID 26701625 (5):
SESN1, ERRFI1, SBF1, ATPAF1, RBM38

Weak evidence from PAR-CLIP, PMID 27292025 (1):
EEF1A1
